Human-GEM: octane oxidation
Organism: Homo sapiens
2 reactions and 3 genes.

1. aldehyde dehydrogenase (NAD(+)) (octanal) (MAR20017), EC 1.2.1.3, 1.2.1.48, 1.2.1.5
   H2O + NAD+ + octanal -> 2 H+ + NADH + octanoic acid  (cytosol)
   Genes: ALDH3B2 or ALDH3B1 or ALDH3A2

2. aldehyde dehydrogenase (NAD(+)) (octanal) (MAR20061), EC 1.2.1.3, 1.2.1.48, 1.2.1.5
   H2O + NAD+ + octanal -> 2 H+ + NADH + octanoic acid  (endoplasmic reticulum)
   Genes: ALDH3A2